Epinephrine
Canis lupus familiaris, Comparative Toxicogenomics Database, MeSH D004837

Interactions in context:
- NPPA protein affects the abundance of Epinephrine (PMID 2951327)

Effects on cell and tissue processes:
- Epinephrine results in decreased histamine secretion mediated by immunoglobulin, in Mast Cells (PMID 2468293)
- ICI 118551 inhibits the reaction [Epinephrine results in decreased histamine secretion mediated by immunoglobulin], in Mast Cells (PMID 2468293)
- Propranolol inhibits the reaction [Epinephrine results in decreased histamine secretion mediated by immunoglobulin], in Mast Cells (PMID 2468293)
- Bucladesine inhibits the reaction [Epinephrine results in increased lipid catabolic process], in Blood (PMID 175376)
- [Epinephrine co-treated with Bucladesine] results in increased lipid catabolic process, in Adipose Tissue (PMID 175376)
- [Epinephrine co-treated with Theophylline] results in increased lipid catabolic process, in Adipose Tissue (PMID 175376)
- Epinephrine results in increased lipid catabolic process, in Adipose Tissue (PMID 175376)
- Epinephrine results in increased lipid catabolic process, in Blood (PMID 175376)
- [Epinephrine co-treated with Phenoxybenzamine] results in decreased regulation of blood pressure, in Blood Vessels (PMID 2900909)
- Epinephrine promotes the reaction [Bupivacaine results in decreased regulation of blood pressure], in Cardiovascular System (PMID 9689277)
- Epinephrine results in increased regulation of blood pressure, in Blood Vessels (PMID 6510843)
- oxybutynin promotes the reaction [Epinephrine results in increased regulation of blood pressure], in Blood Vessels (PMID 6510843)
- [Epinephrine co-treated with Phenoxybenzamine] results in increased regulation of heart rate, in Heart (PMID 2900909)
- Epinephrine results in increased vasoconstriction, in Coronary Vessels (PMID 2450258)
- Epinephrine results in increased vasoconstriction, in Optic Nerve, Arteries (PMID 2888679)
- Epinephrine results in increased vasoconstriction, in Stomach, Blood Vessels (PMID 242223)
- Prazosin inhibits the reaction [Epinephrine results in increased vasoconstriction], in Coronary Vessels (PMID 2450258)
- Yohimbine inhibits the reaction [Epinephrine results in increased vasoconstriction], in Coronary Vessels (PMID 2450258)
- Epinephrine results in increased vasodilation, in Stomach, Blood Vessels (PMID 242223)
- Phenoxybenzamine inhibits the reaction [Epinephrine results in increased vasodilation], in Stomach, Blood Vessels (PMID 242223)
- Propranolol inhibits the reaction [Epinephrine results in increased vasodilation], in Stomach, Blood Vessels (PMID 242223)
